Equation: a 3beta-hydroxysteroid-4alpha-carboxylate + NAD(+) = a 3-oxosteroid + CO2 + NADH
Left side:
- a 3beta-hydroxysteroid-4alpha-carboxylate [3β-hydroxysteroid-4α-carboxylate]: CHEBI:136966; formula C20H30O3R, charge -1; SMILES *C1CCC2C3CCC4[C@H](C(=O)[O-])[C@@H](O)CCC4(C)C3CCC12C
- NAD(+) [NAD(1−)]: CHEBI:57540; formula C21H26N7O14P2, charge -1; SMILES NC(=O)c1ccc[n+]([C@@H]2O[C@H](COP(=O)([O-])OP(=O)([O-])OC[C@H]3O[C@@H](n4cnc5c(N)ncnc54)[C@H](O)[C@@H]3O)[C@@H](O)[C@H]2O)c1
Right side:
- a 3-oxosteroid [3-oxo steroid]: CHEBI:47788; formula C19H29OR, charge 0; SMILES *C1CCC2C3CCC4CC(=O)CCC4(C)C3CCC12C
- CO2 [carbon dioxide]: CHEBI:16526; formula CO2, charge 0; SMILES O=C=O
- NADH [NADH(2−)]: CHEBI:57945; formula C21H27N7O14P2, charge -2; SMILES NC(=O)C1=CN([C@@H]2O[C@H](COP(=O)([O-])OP(=O)([O-])OC[C@H]3O[C@@H](n4cnc5c(N)ncnc54)[C@H](O)[C@@H]3O)[C@@H](O)[C@H]2O)C=CC1
Reaction SMILES (left to right): *C1CCC2C3CCC4[C@H](C(=O)[O-])[C@@H](O)CCC4(C)C3CCC12C.NC(=O)C1=CC=C[N+]([C@@H]2O[C@H](COP(=O)([O-])OP(=O)([O-])OC[C@H]3O[C@@H](N4C=NC5=C4N=CN=C5N)[C@H](O)[C@@H]3O)[C@@H](O)[C@H]2O)=C1>>*C1CCC2C3CCC4CC(=O)CCC4(C)C3CCC12C.O=C=O.NC(=O)C1=CN([C@@H]2O[C@H](COP(=O)([O-])OP(=O)([O-])OC[C@H]3O[C@@H](N4C=NC5=C4N=CN=C5N)[C@H](O)[C@@H]3O)[C@@H](O)[C@H]2O)C=CC1
Status: approved, chemically balanced.
General form of 3 reaction(s):
- 4alpha-carboxy-4beta-methyl-5alpha-cholest-7-ene-3beta-ol + NAD(+) = 4alpha-methyl-5alpha-cholest-7-en-3-one + CO2 + NADH (RHEA:20669)
- 4alpha-carboxy-4beta,14alpha-dimethyl-9beta,19-cyclo-5alpha-ergost-24(24(1))-en-3beta-ol + NAD(+) = cycloeucalenone + CO2 + NADH (RHEA:59016)
- a 3beta-hydroxy-4alpha-methylsteroid-4beta-carboxylate + NAD(+) = a 4alpha-methyl-3-oxosteroid + CO2 + NADH (RHEA:60084)

Enzymes curated in Swiss-Prot (8 proteins, 6 organisms):
- Arabidopsis thaliana (Mouse-ear cress): 3BETAHSD/D3 (A9X4U2); 3BETAHSD/D2 (Q67ZE1; experimental; PMID:16835224); 3BETAHSD/D1 (Q9FX01; experimental; PMID:16835224, PMID:19218365)
- Mus musculus (Mouse): Nsdhl (Q9R1J0; experimental; PMID:10369263, PMID:14567972)
- Bos taurus (Bovine): NSDHL (Q3ZBE9; by similarity)
- Dictyostelium discoideum (Social amoeba): nsdhl (Q54L85; by similarity)
- Homo sapiens (Human): NSDHL (Q15738; by similarity)
- Rattus norvegicus (Rat): Nsdhl (Q5PPL3; by similarity)

Literature: PMID:7430141, PMID:14506130, PMID:4401584, PMID:9811880

Enzyme classification: EC 1.1.1.170, 3beta-hydroxysteroid-4alpha-carboxylate 3-dehydrogenase (decarboxylating); EC 1.1.1.418, plant 3beta-hydroxysteroid-4alpha-carboxylate 3-dehydrogenase (decarboxylating)
Gene Ontology function: GO:0102175 3-beta-hydroxysteroid dehydrogenase (NAD+)/C4-decarboxylase activity
Cross-references: MetaCyc RXN-13926; MetaCyc RXN-20374; KEGG R04483
Rhea entry RHEA:34775.
